salvigenin biosynthesis

Organisms with evidence: Ocimum basilicum, Oryza sativa Japonica Group, Gerbera hybrid cultivar, Hordeum vulgare, Populus deltoides, Mentha x piperita
Source: MetaCyc

Steps:
1. (2S)-naringenin + a reduced [NADPH-hemoprotein reductase] + oxygen => apigenin + an oxidized [NADPH-hemoprotein reductase] + 2 H2O + H+ (EC 1.14.19.76; RXN-7650)
   enzyme: apigenin synthase II [Ocimum basilicum], encoded by CYP93B23 (M1L7D1)
   enzyme: apigenin synthase [Oryza sativa], encoded by CYP93G1 (Os04g0101400)
   enzyme: apigenin synthase II, gene not recorded (protein flavone synthase II); inhibited by Fe2+, ancymidol
   enzyme: apigenin synthase II [Gerbera hybrid cultivar], encoded by CYP93B2
2. S-adenosyl-L-methionine + apigenin => S-adenosyl-L-homocysteine + genkwanin (EC 2.1.1.-; RXN-14661)
   enzyme: apigenin 7-O-methyltransferase [Hordeum vulgare], encoded by F1-OMT (Q43771)
   enzyme: apigenin 7-O-methyltransferase [Ocimum basilicum], encoded by FOMT1 (K0I977), FOMT2 (K0II72); inhibited by genkwanin
   enzyme: apigenin 7-O-methyltransferase, gene not recorded (protein flavonoid 7-O-methyltransferase)
   enzyme: apigenin 7-O-methyltransferase [Populus deltoides], encoded by POMT-7
3. genkwanin + oxygen + a reduced [NADPH-hemoprotein reductase] => scutellarein 7-methyl ether + H2O + an oxidized [NADPH-hemoprotein reductase] (EC 1.14.14.-; RXN-14748)
   enzyme: genkwanin 6-hydroxylase [Mentha x piperita], encoded by CYP82D62 (M1KVN4)
   enzyme: genkwanin 6-hydroxylase [Ocimum basilicum], encoded by CYP82D33 (M1KXD0); inhibited by genkwanin
4. S-adenosyl-L-methionine + scutellarein 7-methyl ether => ladanein + S-adenosyl-L-homocysteine + H+ (EC 2.1.1.-; RXN-15529)
   enzyme: scutellarein 7-methyl ether 4'-O-methyltransferase, gene not recorded (protein flavonoid 4'-O-methyltransferase)
   enzyme: scutellarein 7-methyl ether 4'-O-methyltransferase [Ocimum basilicum], encoded by FOMT3 (K0I7Q2), FOMT5
5. S-adenosyl-L-methionine + genkwanin => H+ + apigenin-7,4'-dimethyl ether + S-adenosyl-L-homocysteine (EC 2.1.1.-; RXN-14750)
   enzyme: genkwanin 4'-O-methyltransferase, gene not recorded (protein flavonoid 4'-O-methyltransferase)
   enzyme: genkwanin 4'-O-methyltransferase [Ocimum basilicum], encoded by FOMT3 (K0I7Q2); inhibited by genkwanin
   enzyme: genkwanin 4'-O-methyltransferase [Ocimum basilicum], encoded by FOMT5
   follows step 2
6. apigenin-7,4'-dimethyl ether + oxygen + a reduced [NADPH-hemoprotein reductase] => ladanein + H2O + an oxidized [NADPH-hemoprotein reductase] (EC 1.14.14.-; RXN-14751)
   enzyme: apigenin-7,4'-dimethyl ether 6-hydroxylase [Ocimum basilicum], encoded by CYP82D33 (M1KXD0); inhibited by apigenin-7,4'-dimethyl ether
   enzyme: apigenin-7,4'-dimethyl ether 6-hydroxylase [Mentha x piperita], encoded by CYP82D62 (M1KVN4)
7. S-adenosyl-L-methionine + ladanein => H+ + salvigenin + S-adenosyl-L-homocysteine (EC 2.1.1.-; RXN-14752)
   enzyme: ladanein 6-O-methyltransferase [Ocimum basilicum], encoded by FOMT6 (K0I986), FOMT4 (K0I210)
   follows step 4, 5
8. S-adenosyl-L-methionine + scutellarein 7-methyl ether => cirsimaritin + S-adenosyl-L-homocysteine + H+ (EC 2.1.1.-; RXN-15528)
   enzyme: scutellarein 7-methyl ether 6-O-methyltransferase [Ocimum basilicum], encoded by FOMT4 (K0I210); inhibited by cirsimaritin
   enzyme: scutellarein 7-methyl ether 6-O-methyltransferase [Ocimum basilicum], encoded by FOMT6 (K0I986)
   follows step 3
9. S-adenosyl-L-methionine + cirsimaritin => salvigenin + S-adenosyl-L-homocysteine + H+ (EC 2.1.1.-; RXN-15530)
   enzyme: cirsimaritin 4'-O-methyltransferase, gene not recorded (protein flavonoid 4'-O-methyltransferase)
   enzyme: cirsimaritin 4'-O-methyltransferase [Ocimum basilicum], encoded by FOMT3 (K0I7Q2), FOMT5

Genes (13): CYP93B23, CYP93G1, CYP93B2, F1-OMT, FOMT1, FOMT2, POMT-7, CYP82D62, CYP82D33, FOMT3, FOMT5, FOMT6, FOMT4

Identifier: PWY-7325
Pathway class: Flavone Biosynthesis
Linked pathways: naringenin -> flavonoid biosynthesis
Expected taxonomic range: Viridiplantae
